DUMP biosynthesis in Leifsonia xyli subsp. xyli (strain CTCB07)

Class: Pyrimidine metabolism

Sub-pathway: dUMP from dCTP
Step 1 of 1: dCTP deaminase, dUMP-forming, gene dcd (Lxx23830), UniProt Q6AC71, EC 3.5.4.30
  dCTP + 2 H2O = dUMP + NH4(+) + diphosphate [RHEA:19205]
  Evidence for the pathway: by sequence model

Sub-pathway: dUMP from dCTP (dUTP route)
Step 2 of 2: Deoxyuridine 5'-triphosphate nucleotidohydrolase, gene dut (Lxx10390), UniProt Q6AFE0, EC 3.6.1.23
  dUTP + H2O = dUMP + diphosphate + H(+) [RHEA:10248]
  Cofactors: Mg(2+)
  Evidence for the pathway: by sequence model
